Relations of Homo sapiens PCMT1 in HumanCyc, through Pathway Commons
The pairs below are inferred automatically from reactions and complexes. Any citations are for those, not for the pair itself.

PCMT1 catalyses a step that follows the step catalysed by MAT1A [PMID 1556110, 3365422, 3571226, 3624258, 3941079, 7592526 and 5 more]; MAT2A [PMID 1556110, 3365422, 3571226, 3624258, 3941079, 7592526 and 5 more]; MAT2B [PMID 1556110, 3365422, 3571226, 3624258, 3941079, 7592526 and 5 more].
PCMT1 catalyses a step that precedes the step catalysed by AHCY [PMID 1556110, 3365422, 3571226, 3624258, 3941079, 7592526 and 5 more]; AHCYL1; AHCYL2.
PCMT1 controls consumption of S-adenosyl-L-methionine zwitterion [PMID 1556110, 3365422, 3571226, 3624258, 3941079, 7592526 and 1 more].
PCMT1 controls production of Protein L-isoaspartate methyl ester; S-adenosyl-L-homocysteine zwitterion [PMID 1556110, 3365422, 3571226, 3624258, 3941079, 7592526 and 1 more].